Caption: Model summarizing genetic and pharmacological results suggesting RPM-1 functions upstream of ATAT-2 acetyltransferase activity to regulate microtubule stability and synapse maintenance. Outcomes indicate the RPM-1/ATAT-2 pathway functions independently of DLK-1 to regulate synapse maintenance.
Paper: Synapse maintenance is impacted by ATAT-2 tubulin acetyltransferase activity and the RPM-1 signaling hub. Melissa A Borgen, et al. eLife. 2019;8:e44040. PMC6355192, F8
Pathway figure: ATAT-2 tubulin acetyltransferase activity functions in a pathway with RPM-1 to regulate synapse maintenance
